Organism: Homo sapiens

Regulation collected from pathway and interaction resources:
- AR (Androgen receptor) regulates transcription of [this gene product] [HTRIdb; PMID 20610535]

Intercellular roles and location: intracellular

Target: MYH15
Identifier: Q9Y2K3
Protein name: Myosin-15